Kinetic measurements of one enzymatic reaction
Rhodomicrobium vannielii: isocitrate dehydrogenase (NADP+) (EC 1.1.1.42), Rvan_1989 (E3I1D3). Source: Purification and characterization of a monomeric isocitrate dehydrogenase with dual coenzyme specificity from the photosynthetic bacterium Rhodomicrobium vannielii (PMID 1935983).
  forward direction; cofactor Mn2+; pH 8, 30 °C; concentration(Isocitrate) 0.0005 M, Km(thio-NADP+) 2.6e-05 M, concentration(Mn2+) 0.002 M

Reaction: Isocitrate + thio-NADP+ <-> H+ + CO2 + 2-Oxoglutarate + thio-NADPH (SABIO-RK)